Left side:
- nonanoyl-CoA [nonanoyl-CoA(4−)]: CHEBI:76291; formula C30H48N7O17P3S, charge -4; SMILES CCCCCCCCC(=O)SCCNC(=O)CCNC(=O)[C@H](O)C(C)(C)COP(=O)([O-])OP(=O)([O-])OC[C@H]1O[C@@H](n2cnc3c(N)ncnc32)[C@H](O)[C@@H]1OP(=O)([O-])[O-]
- L-seryl-[protein]: GENERIC:9863; reactive part L-serine residue (CHEBI:29999)
Right side:
- O-nonanoyl-L-seryl-[protein]: GENERIC:17465; reactive part O-nonanoyl-L-serine residue (CHEBI:177291)
- CoA [coenzyme A(4−)]: CHEBI:57287; formula C21H32N7O16P3S, charge -4; SMILES CC(C)(COP(=O)([O-])OP(=O)([O-])OC[C@H]1O[C@@H](n2cnc3c(N)ncnc32)[C@H](O)[C@@H]1OP(=O)([O-])[O-])[C@@H](O)C(=O)NCCC(=O)NCCS
Reaction SMILES (left to right): CCCCCCCCC(=O)SCCNC(=O)CCNC(=O)[C@H](O)C(C)(C)COP(=O)([O-])OP(=O)([O-])OC[C@H]1O[C@@H](N2C=NC3=C2N=CN=C3N)[C@H](O)[C@@H]1OP(=O)([O-])[O-].*N[C@@H](CO)C(*)=O>>*N[C@@H](COC(=O)CCCCCCCC)C(*)=O.CC(C)(COP(=O)([O-])OP(=O)([O-])OC[C@H]1O[C@@H](N2C=NC3=C2N=CN=C3N)[C@H](O)[C@@H]1OP(=O)([O-])[O-])[C@@H](O)C(=O)NCCC(=O)NCCS
Status: approved, chemically balanced.

Enzymes curated in Swiss-Prot (4 proteins, 4 organisms):
- Homo sapiens (Human): MBOAT4, Membrane-bound ghrelin O-acyltransferase MBOAT4 (Q96T53; physiological direction left-to-right; experimental; PMID:18443287)
- Danio rerio (Zebrafish) (Brachydanio rerio): mboat4, Membrane-bound ghrelin O-acyltransferase mboat4 (B1Q006; physiological direction left-to-right; by similarity)
- Mus musculus (Mouse): Mboat4, Membrane-bound ghrelin O-acyltransferase MBOAT4 (P0C7A3; physiological direction left-to-right; by similarity)
- Rattus norvegicus (Rat): Mboat4, Membrane-bound ghrelin O-acyltransferase MBOAT4 (B1Q005; physiological direction left-to-right; by similarity)

Literature: PMID:18443287

These participants make up RHEA:68292: nonanoyl-CoA + L-seryl-[protein] = O-nonanoyl-L-seryl-[protein] + CoA
Gene Ontology function: GO:0016412 serine O-acyltransferase activity
Specific form of: L-seryl-[protein] + a fatty acyl-CoA = O-fatty acyl-L-seryl-[protein] + CoA (RHEA:68272)
